L-lysine biosynthesis via DAP pathway in Pseudomonas syringae pv. syringae (strain B728a)

Class: Amino-acid biosynthesis

Sub-pathway: (S)-tetrahydrodipicolinate from L-aspartate
Step 3 of 4: 4-hydroxy-tetrahydrodipicolinate synthase, gene dapA (Psyr_1548), UniProt Q4ZW75, EC 4.3.3.7
  L-aspartate 4-semialdehyde + pyruvate = (2S,4S)-4-hydroxy-2,3,4,5-tetrahydrodipicolinate + H2O + H(+) [RHEA:34171]
  Location: Cytoplasm
  Function: Catalyzes the condensation of (S)-aspartate-beta-semialdehyde [(S)-ASA] and pyruvate to 4-hydroxy-tetrahydrodipicolinate (HTPA).
  Evidence for the pathway: by sequence model
Step 4 of 4: 4-hydroxy-tetrahydrodipicolinate reductase, gene dapB (Psyr_4193), UniProt Q4ZNP9, EC 1.17.1.8
  (S)-2,3,4,5-tetrahydrodipicolinate + NAD(+) + H2O = (2S,4S)-4-hydroxy-2,3,4,5-tetrahydrodipicolinate + NADH + H(+) [RHEA:35323]
  (S)-2,3,4,5-tetrahydrodipicolinate + NADP(+) + H2O = (2S,4S)-4-hydroxy-2,3,4,5-tetrahydrodipicolinate + NADPH + H(+) [RHEA:35331]
  Location: Cytoplasm
  Function: Catalyzes the conversion of 4-hydroxy-tetrahydrodipicolinate (HTPA) to tetrahydrodipicolinate.
  Evidence for the pathway: by sequence model

Sub-pathway: LL-2,6-diaminopimelate from (S)-tetrahydrodipicolinate (succinylase route)
Step 3 of 3: Succinyl-diaminopimelate desuccinylase, gene dapE (Psyr_1331), UniProt Q4ZWU0, EC 3.5.1.18
  N-succinyl-(2S,6S)-2,6-diaminopimelate + H2O = (2S,6S)-2,6-diaminopimelate + succinate [RHEA:22608]
  Cofactors: Zn(2+), Co(2+)
  Function: Catalyzes the hydrolysis of N-succinyl-L,L-diaminopimelic acid (SDAP), forming succinate and LL-2,6-diaminopimelate (DAP), an intermediate involved in the bacterial biosynthesis of lysine and meso-diaminopimelic acid, an essential component of bacterial cell walls.
  Evidence for the pathway: by sequence model

Sub-pathway: DL-2,6-diaminopimelate from LL-2,6-diaminopimelate
Step 1 of 1: Diaminopimelate epimerase, gene dapF (Psyr_0183), UniProt Q500B6, EC 5.1.1.7
  (2S,6S)-2,6-diaminopimelate = meso-2,6-diaminopimelate [RHEA:15393]
  Location: Cytoplasm
  Evidence for the pathway: by sequence model
